Caption: Schematic illustration of endogenously oxygen-generating scaffolds to establish hypoxic niches for survival and enhanced osteogenic differentiation of BMSCs under anoxia. (A) Mild and sustained oxygen generation from OMs laden within GelMA hydrogel under anoxia established the hypoxic niches in which BMSCs survived and the osteogenic property of BMSCs was enhanced via activating HIF-1 signaling pathway as one of the underlying molecular mechanisms. (B) These hypoxic niches function similarly to the ecological balance depicted in Chen Zhifo's ‘Birds on Tree in Winter’. The OMs act like the painting's vibrant plum blossoms, enabling bone marrow stem cells (birds) to thrive in the scaffold (tree) despite the anoxic environment (winter cold), mirroring how the birds maintain vitality in snowy conditions
Paper: Hypoxic niches established via endogenous oxygen production in scaffold under anoxia for enhanced bone regeneration. Kaifeng Gan, et al. Regen Biomater. 2025;12(NA). PMC12306443, F1
Pathway figure: Endogenously oxygen-generating scaffolds to establish hypoxic niches for survival and enhanced osteogenic differentiation of BMSCs under anoxia
